# hunchback
KEGG ortholog K09213
Symbol: HB

## Functional classification
- KEGG Orthology (KO) > Brite Hierarchies > Protein families: genetic information processing > Transcription factors
- Transcription factors > Eukaryotic type > Zinc finger > Cys2His2 others

## Genes in model organisms
- Drosophila melanogaster (fruit fly): hb
- Caenorhabditis elegans (nematode): hbl-1

## References
- Clyde DE et al. A self-organizing system of repressor gradients establishes segmental complexity in Drosophila. Nature 426:849-53 (2003) doi:10.1038/nature02189
